MNXR195905: reaction in the MetaNetX namespace

Reaction: 4,21-dehydrogeissoschizine (MNXM1368748) = H(+) (MNXM1) + 19-epi-Cathenamine (MNXM6653)
Mass and charge balanced.
Compounds:
- 4,21-dehydrogeissoschizine (MNXM1368748; chebi:17294), C21H23N2O3, charge 1, SMILES C/C=C1/C=[N+]2CCC3=C(NC4=C3C=CC=C4)[C@@H]2C[C@@H]1/C(=C/O)C(=O)OC
- H(+) (MNXM1; mnx:PROTON), H, charge 1, SMILES [H+]
- 19-epi-Cathenamine (MNXM6653; chebi:802), C21H22N2O3, charge 0, SMILES COC(=O)C1=CO[C@H](C)C2=CN3CCC4=C(NC5=CC=CC=C54)[C@@H]3C[C@H]12

The same reaction in each source database:
- KEGG R05873: 4,21-Dehydrogeissoschizine <=> 19-epi-Cathenamine
